SIRT1: innate immunity interactions
Curated in InnateDB. Organism: Homo sapiens.

- RELA physically associates with SIRT1 (physical association). anti bait coimmunoprecipitation, duct epithelial cell, cholangiocarcinoma cell line, PMID 25217963
- SIRT1 physically associates with MMP9 promoter (physical association; MMP9 DNA). chromatin immunoprecipitation assay, duct epithelial cell, cholangiocarcinoma cell line, PMID 25217963